Organism: Staphylococcus saprophyticus subsp. saprophyticus ATCC 15305
Source: RegPrecise 3
Regulator type: RNA regulatory element
Size: 13 genes in 4 operons
Method: comparative genomics reconstruction; positions are relative to the first gene's start codon

Regulated operons:
- ykoE-ykoD-ykoC. Element: ATTCGCACTAGGGGT... at -187 (score 76.4). Genes: ykoE (SSP1713): Substrate-specific component YkoE of thiamin-regulated ECF transporter for HydroxyMethylPyrimidine; ykoD (SSP1714): Duplicated ATPase component YkoD of energizing module of thiamin-regulated ECF transporter for HydroxyMethylPyrimidine; ykoC (SSP1715): Transmembrane component YkoC of energizing module of thiamin-regulated ECF transporter for HydroxyMethylPyrimidine.
- oarX. Element: AAATGCACTAGGGGT... at -204 (score 79.9). Genes: oarX (SSP1530): Thiamin-related 3-oxoacyl-[acyl-carrier protein] reductase OarX.
- thiE-thiO-thiS-thiG-thiF. Element: TAGAAACCACTGGAA... at -107 (score 72.4). Genes: thiE (SSPP136): Thiamin-phosphate pyrophosphorylase (EC 2.5.1.3); thiO (SSPP135): Glycine oxidase ThiO (EC 1.4.3.19); thiS (SSPP134): Sulfur carrier protein ThiS; thiG (SSPP133): Thiazole synthase; thiF (SSPP132): Sulfur carrier protein adenylyltransferase ThiF.
- tenA-thiD-thiM-thiE. Element: AACGCTACTAGGGGA... at -175 (score 83.6). Genes: tenA (SSP0789): 4-amino-5-aminomethyl-2-methylpyrimidine hydrolase TenA; thiD (SSP0790): Phosphomethylpyrimidine kinase (EC 2.7.4.7); thiM (SSP0791): Hydroxyethylthiazole kinase (EC 2.7.1.50); thiE (SSP0792): Thiamin-phosphate pyrophosphorylase (EC 2.5.1.3).

Regulon: TPP regulon
Biological process: Thiamine biosynthesis
Effector: Thiamine pyrophosphate
Regulator family: RF00059
Regulog: TPP - Staphylococcaceae
